Glycogen biosynthesis in Mycoplasma mobile (strain ATCC 43663 / 163K / NCTC 11711) (Mesomycoplasma mobile)

Class: Glycan biosynthesis

Member: Glycogen synthase, gene glgA (MMOB4020), UniProt Q6KHP2, EC 2.4.1.21
  [(1->4)-alpha-D-glucosyl](n) + ADP-alpha-D-glucose = [(1->4)-alpha-D-glucosyl](n+1) + ADP + H(+) [RHEA:18189]
  Evidence for the pathway: by sequence model
Member: Glucose-1-phosphate adenylyltransferase, gene glgC (MMOB3990), UniProt Q6KHP5, EC 2.7.7.27
  alpha-D-glucose 1-phosphate + ATP + H(+) = ADP-alpha-D-glucose + diphosphate [RHEA:12120]
  Evidence for the pathway: by sequence model
